Organism: Yersinia pseudotuberculosis serotype O:3 (strain YPIII)

Member: Bifunctional protein GlmU, gene glmU (YPK_4228), UniProt B1JRN4, EC 2.7.7.23, 2.3.1.157
  alpha-D-glucosamine 1-phosphate + acetyl-CoA = N-acetyl-alpha-D-glucosamine 1-phosphate + CoA + H(+) [RHEA:13725]
  N-acetyl-alpha-D-glucosamine 1-phosphate + UTP + H(+) = UDP-N-acetyl-alpha-D-glucosamine + diphosphate [RHEA:13509]
  Cofactors: Mg(2+)
  Location: Cytoplasm
  Evidence for the pathway: by sequence model

Pathway: LPS lipid A biosynthesis (bacterial outer membrane biogenesis) in Yersinia pseudotuberculosis serotype O:3 (strain YPIII).
